Oxygen
Cavia porcellus, Comparative Toxicogenomics Database, MeSH D010100

Effects on cell and tissue processes:
- [Oxygen deficiency results in increased positive regulation of kinase activity] which results in increased adenosine kinase activity, in Heart (PMID 11390963)
- [[Oxygen deficiency results in increased positive regulation of kinase activity] which results in increased adenosine kinase activity] which results in increased abundance of Adenosine Diphosphate, in Heart (PMID 11390963)
- Oxygen deficiency results in increased positive regulation of kinase activity, in Heart (PMID 11390963)
- Oxygen deficiency results in increased vasodilation, in Aorta (PMID 8442533)
- Tolbutamide inhibits the reaction [Oxygen deficiency results in increased vasodilation], in Aorta (PMID 8442533)
